mofegiline
Mus musculus, Comparative Toxicogenomics Database, MeSH C058000

Mofegiline results in decreased activity of protein:
- Aoc3 (PMID 15128865)

Interactions in context:
- mofegiline inhibits the reaction [AOC3 protein results in decreased amination of methylamine] (PMID 15128865)
